NIN
Organism: Homo sapiens

Complexes listed under this subunit:
- Ndc80p complex: NDC80, TLR1, NIN, NUF2, NINL [Compleat; PMID 11266451]